EC 3.4.22.B30: calpain 10 (BRENDA)
Reaction: broad endopeptidase specificity
Class: Hydrolases > Acting on peptide bonds (peptidases) > Cysteine endopeptidases
Synonyms: calpain 10, calpain-10, CAPN10

Boeckmann, B.; Bairoch, A.; Apweiler, R.; Blatter, M.C.; Estreicher, A.; Gasteiger, E.; Martin M.J.; Michoud, K.; O'Donovan, C.; Phan, I.; Pilbout, S.; Schneider, M. The SWISS-PROT protein knowledgebase and its supplement TrEMBL (2003), Nucleic Acids Res., 31, 365-370.
Organisms: Homo sapiens, Macaca fascicularis, Mus musculus, Mus musculus 129/SvJ, Rattus norvegicus
Protein: CAPN10 (Q9HC96) [Homo sapiens]; CAPN10 (Q95LP4) [Macaca fascicularis]; Capn10 (Q9ESK3) [Mus musculus, Mus musculus 129/SvJ]; Capn10 (Q9ES66) [Rattus norvegicus]
Natural substrates and products: peptide + H2O -> hydrolyzed peptide [Homo sapiens, Macaca fascicularis, Rattus norvegicus]; peptide + H2O -> hydrolyzed peptide (proteolysis of substrates involved in cytoskeletal remodelling and signal transduction) [Mus musculus, Mus musculus 129/SvJ]
Substrates and products: peptide + H2O -> hydrolyzed peptide [Mus musculus, Mus musculus 129/SvJ]
Metals and ions: Ca2+ (calcium-regulated protein) [Mus musculus, Homo sapiens, Macaca fascicularis, Rattus norvegicus]
Source tissue: lung [Mus musculus, Rattus norvegicus]; testis [Macaca fascicularis]

Strausberg R.L.; Feingold E.A.; Grouse L.H.; Derge J.G.; et al. Generation and initial analysis of more than 15,000 full-length human and mouse cDNA sequences (2002), Proc. Natl. Acad. Sci. USA, 99, 16899-16903.
Organisms: Homo sapiens, Mus musculus
Protein: CAPN10 (Q9HC96) [Homo sapiens]; Capn10 (Q9ESK3) [Mus musculus]
Source tissue: liver [Mus musculus]; skin [Homo sapiens]; uterus [Homo sapiens]

Okazaki, Y.; Furuno, M.; Kasukawa, T.; Adachi, J.; Bono, H.; et al. Analysis of the mouse transcriptome based on functional annotation of 60770 full-length cDNAs (2002), Nature, 5; 420, 563-73.
Organisms: Mus musculus
Protein: Capn10 (Q9ESK3) (NOD Q9ESK3)
Source tissue: thymus

Horikawa, Y.; Oda, N.; Cox, N.J.; Li, X.; et al. Genetic variation in the gene encoding calpain-10 is associated with type 2 diabetes mellitus (2000), Nat. Genet., 26, 163-75.
Organisms: Homo sapiens, Mus musculus
Protein: CAPN10 (Q9HC96) [Homo sapiens]; Capn10 (Q9ESK3) [Mus musculus]

Nagase, T.; Nakayama, M.; Nakajima, D.; Kikuno, R.; Ohara, O. Prediction of the coding sequences of unidentified human genes. XX. The complete sequences of 100 new cDNA clones from brain which code for large proteins in vitro (2001), DNA Res., 8, 85-95.
Organisms: Homo sapiens
Protein: CAPN10 (Q9HC96)
Source tissue: brain

Ma, H.; Fukiage, C.; Kim, Y.H.; Duncan, M.K.; Reed, N.E. Sih, M.; Azuma, M.; Shearer, T.R.: Characterization and expression of calpain 10. A novel ubiquitous calpain within nuclear localization (2001), J. Biol. Chem., 276, 28525-28531.
Organisms: Homo sapiens, Mus musculus, Rattus norvegicus
Protein: Capn10 (Q9ES66) [Rattus norvegicus]
Natural substrates and products: peptide + H2O -> hydrolyzed peptide (genetic variation in the calpain 10 gene is associated with an increased risk of type II diabetes mellitus in humans) [Homo sapiens]; peptide + H2O -> hydrolyzed peptide (calpain 10 transcripts are rapidly up-regulated in the outer regions of the lens during nuclear cataract formation, but calpain 10 protein is degraded when cataract is present) [Rattus norvegicus]
Localisation: cytoplasm (cytoplasm of epithelium and transition zone) [Mus musculus]; cytosol (cultured alphaTN4-1 lens epithelial cells) [Mus musculus]; nucleus (cultured alphaTN4-1 lens epithelial cells) [Mus musculus]; plasma membrane [Homo sapiens]
Source tissue: alphaTN4-1 cell [Mus musculus]; brain [Mus musculus, Homo sapiens]; brain (highest level of expression in young rats) [Rattus norvegicus]; heart [Mus musculus, Homo sapiens, Rattus norvegicus]; kidney [Rattus norvegicus]; lens [Mus musculus, Rattus norvegicus]; lens (lens epithelium, outer fiber cells of lens) [Homo sapiens]; liver [Rattus norvegicus]; lung [Rattus norvegicus]; muscle [Rattus norvegicus]; retina [Mus musculus, Homo sapiens, Rattus norvegicus]; skeletal muscle [Mus musculus, Homo sapiens, Rattus norvegicus]; spleen [Rattus norvegicus]; stomach [Rattus norvegicus]
Subunits: x * 74527, calculation from nucleotide sequence [Rattus norvegicus]
Molecular weight: 74527 Da (x * 74527, calculation from nucleotide sequence) [Rattus norvegicus]
Cloning: expression in the baculovirus system [Rattus norvegicus]

Arrington, D.; Van Vleet, T.; Schnellmann, R. Calpain 10: a mitochondrial calpain and its role in calcium-induced mitochondrial dysfunction (2006), Am. J. Physiol. Cell Physiol., 291, C1159-1171.
Organisms: Oryctolagus cuniculus, Rattus norvegicus
Protein: New Zealand white rabbit [Oryctolagus cuniculus]; Capn10 (Q9ES66) [Rattus norvegicus]
Substrates and products: FITC-casein + H2O -> FITC + casein (in the presence of CaCl2) [Oryctolagus cuniculus, Rattus norvegicus]; DAP13 (13 kDa differentiation-associated protein) is not hydrolyzed by calpain 10 in the presence of CaCl2 [Oryctolagus cuniculus, Rattus norvegicus]; ND6 subunit of complex I + H2O -> ? (in the presence of CaCl2) [Oryctolagus cuniculus, Rattus norvegicus]; NDUFV2 + H2O -> ? (in the presence of CaCl2) [Oryctolagus cuniculus, Rattus norvegicus]; SLLVYAMC + H2O -> SLLVY + AMC (in the presence of CaCl2) [Oryctolagus cuniculus, Rattus norvegicus]
Metals and ions: Ca2+ (activates calpain 10) [Oryctolagus cuniculus, Rattus norvegicus]
Activators (+): Ca2+ [Oryctolagus cuniculus, Rattus norvegicus]
Inhibitors (-): calpeptin [Oryctolagus cuniculus, Rattus norvegicus]; E-64 [Oryctolagus cuniculus, Rattus norvegicus]; the enzyme is not inhibited by PD150606 [Oryctolagus cuniculus, Rattus norvegicus]
Localisation: mitochondrion (mitochondrial outer membrane, intermembrane space, inner membrane, matrix) [Oryctolagus cuniculus, Rattus norvegicus]
Source tissue: kidney [Oryctolagus cuniculus, Rattus norvegicus]
Subunits: x * 75000, SDS-PAGE [Oryctolagus cuniculus, Rattus norvegicus]
Molecular weight: 75000 Da (x * 75000, SDS-PAGE) [Oryctolagus cuniculus, Rattus norvegicus]
Names used: calpain 10 [Oryctolagus cuniculus, Rattus norvegicus]

Carlsson, E.; Poulsen, P.; Storgaard, H.; Almgren, P.; Ling, C.; Jensen, C.B.; Madsbad, S.; Groop, L.; Vaag, A.; Ridderstrale, M. Genetic and nongenetic regulation of CAPN10 mRNA expression in skeletal muscle (2005), Diabetes, 54, 3015-3020.
Organisms: Homo sapiens
Protein: CAPN10 (Q9HC96)
Activators (+): intralipid (fat emulsion consisting of 12% palmitic acid, 4% stearic acid, 21% oleic acid, 53% linoleic acid, 7% alpha-linoleic acid, and 3% other acids, after 24 h exposure, increase in CAPN10 mRNA in response to insulin in subjects with normal glucose tolerance)
Source tissue: skeletal muscle
Application: medicine (glucose-tolerant but not glucose-intolerant individuals upregulate their CAPN10 mRNA levels in response to prolonged exposure to fat)
Names used: calpain-10; CAPN10

Turner, M.D.; Cassell, P.G.; Hitman, G.A. Calpain-10: from genome search to function (2005), Diabetes Metab. Res. Rev., 21, 505-514.
Organisms: Homo sapiens
Protein: CAPN10 (Q9HC96)
Metals and ions: Ca2+ (enhances activity)
Activators (+): Ca2+
Inhibitors (-): calpastatin
Localisation: cytosol; membrane
Source tissue: pancreatic beta cell; skeletal muscle
Subunits: monomer
Molecular weight: 54000 Da (monomer, binds to SNAP-25 and syntaxin 1 in beta-cells)
Application: medicine (calpain-10 is the first diabetes gene that can be identified through a genome scan)
Names used: calpain-10; CAPN10

Marshall, C.; Hitman, G.A.; Partridge, C.J.; Clark, A.; Ma, H.; Shearer, T.R.; Turner, M.D. Evidence that an isoform of calpain-10 is a regulator of exocytosis in pancreatic beta-cells (2005), Mol. Endocrinol., 19, 213-224.
Organisms: Homo sapiens
Protein: CAPN10 (Q9HC96)
Activators (+): glucose (gradual increase after 3.5 days of exposure)
Inhibitors (-): E64
Localisation: cytosol; membrane
Source tissue: pancreas; pancreatic islet
Molecular weight: immuno-stained bands at 26000, 54000 and 72000 Da between cytosol and membranes, SDS-PAGE, the 54000 Da isoform is associated with a synaptosomal-associated protein of 25000 Da; 64000 Da (in the cytosol, SDS-PAGE)
Cloning: expression in INS-1 cells
Application: medicine (calpain-10 is the first diabetes gene that can be identified through a genome scan)
Names used: calpain-10; CAPN10

Vollmert, C.; Hahn, S.; Lamina, C.; Huth, C.; Kolz, M.; Schoepfer-Wendels, A.; Mann, K.; Bongardt, F.; Mueller, J.C.; Kronenberg, F.; Wichmann, H.E.; Herder, C.; Holle, R.; Loewel, H.; Illig, T.; Janssen, O.E.; Janssen, O.E. Calpain-10 variants and haplotypes are associated with polycystic ovary syndrome in Caucasians (2007), Am. J. Physiol. Endocrinol. Metab., 292, E836-E844.
Organisms: Homo sapiens
Application: medicine (calpain-10 variants and haplotypes are associated with polycystic ovary syndrome in Caucasians)
Names used: CAPN10

Lopez-Orduna, E.; Garcia-Mena, J.; Garcia-Macedo, R.; Stumvoll, M.; Cruz, M. CAPN10 mRNA splicing and decay is not affected by a SNP associated with susceptibility to type 2 diabetes (2007), Biochem. Biophys. Res. Commun., 358, 831-836.
Organisms: Homo sapiens
Protein: CAPN10 (Q9HC96)
Source tissue: leukocyte (it is proposed that a defective CAPN10 pre-mRNA processing is responsible for the decreased levels of SNP-43 A-allele transcripts in peripheral white cells of healthy and T2D individuals)
Application: medicine (type 2 diabetes mellitus patients with the SNP-43 G-allele have 4.6fold more CAPN10 transcripts compared to subjects with the A-allele. The mRNA half-life of this transcript in 293T cells (SNP-43 G/G) and Jurkat cells (SNP-43 A/A) is of 8 h. In type 2 diabetes mellitus subjects the G-allele increases the CAPN10 mRNA levels. It is proposed that a defective CAPN10 pre-mRNA processing is responsible for the decreased levels of SNP-43 A-allele transcripts in peripheral white cells of healthy and T2D individuals)

Giguere, C.J.; Covington, M.D.; Schnellmann, R.G. Mitochondrial calpain 10 activity and expression in the kidney of multiple species (2008), Biochem. Biophys. Res. Commun., 366, 258-262.
Organisms: Mus musculus, Oryctolagus cuniculus, Rattus norvegicus
Protein: male C57BL/6 mice [Mus musculus]; female New Zealand White rabbits [Oryctolagus cuniculus]; male Sprague Dawley rats [Rattus norvegicus]
Substrates and products: SLLVY-7-amido-4-methylcoumarin + H2O -> SLLVY + 7-amino-4-methylcoumarin [Mus musculus, Rattus norvegicus, Oryctolagus cuniculus]
Localisation: mitochondrion (several splice variants of calpain 10 are localized to the mitochondria in kidney) [Mus musculus, Rattus norvegicus, Oryctolagus cuniculus]
Source tissue: kidney (several splice variants of calpain 10 are localized to the mitochondria in kidneys) [Mus musculus, Rattus norvegicus, Oryctolagus cuniculus]

Norton, L.; Parr, T.; Chokkalingam, K.; Bardsley, R.G.; Ye, H.; Bell, G.I.; Pelsers, M.M.; van Loon, L.J.; Tsintzas, K. Calpain-10 gene and protein expression in human skeletal muscle: effect of acute lipid-induced insulin resistance and type 2 diabetes (2008), J. Clin. Endocrinol. Metab., 93, 992-998.
Organisms: Homo sapiens
Source tissue: skeletal muscle (skeletal muscle calpain-10 mRNA and protein content do not differ between the type 2 diabetes patients and normoglycemic controls. There is s strong trend for total calpain-10 protein to be greater in the endurance-trained athletes. Calpain-10 expression is not modified by insulin resistance per se. Hyperinsulinemia and exercise training may modulate calpain-10 expression)

Covington, M.D.; Arrington, D.D.; Schnellmann, R.G. Calpain 10 is required for cell viability and is decreased in the aging kidney (2009), Am. J. Physiol. Renal Physiol., 296, F478-F486.
Organisms: Homo sapiens, Mus musculus, Rattus norvegicus
Protein: Fischer 344 [Rattus norvegicus]
Natural substrates and products: mitochondrial calpain 10 is required for cell viability. Calpain 10 levels specifically decrease in aging human kidney tissue when renal function decreases, suggesting that calpain 10 is required for renal function and is a biomarker of the aging kidney [Homo sapiens]; mitochondrial calpain 10 is required for cell viability. Calpain 10 levels specifically decrease in aging rat kidney tissue when renal function decreases, suggesting that calpain 10 is required for renal function and is a biomarker of the aging kidney [Rattus norvegicus]; mitochondrial calpain 10 is required for cell viability. Calpain 10 levels specifically decreases in aging mouse kidney tissue when renal function decreases, suggesting that calpain 10 is required for renal function and is a biomarker of the aging kidney [Mus musculus]
Localisation: mitochondrion [Mus musculus]; mitochondrion (mitochondrial calpain 10 is required for cell viability) [Homo sapiens, Rattus norvegicus]
Source tissue: kidney (activity decreases in aging mouse kidney tissue) [Mus musculus]; kidney (calpain 10 protein and mRNA levels decrease linearly in human kidney samples with age) [Homo sapiens]; kidney (calpain 10 protein decreases in rat kidney samples with age, this decrease is attenuated with caloric restriction) [Rattus norvegicus]

Dong, B.; Liu, R. Characterization of endogenous and recombinant human calpain-10 (2008), Biochimie, 90, 1362-1371.
Organisms: Homo sapiens
Substrates and products: none of the calpain-10 proteins purified from different sources has putative proteolytic activity under in vitro conditions when examined using different peptide substrates, including more than 70 in vitro translated, radiolabeled oligopeptides. Calpain-10 may require a special intracellular localization or interacting partner(s) to acquire proteolytic activity, or it may functions by interacting with other proteins rather than through its proteolytic activity
Source tissue: HEK-293F cell; HeLa-S3 cell (two major isoforms with intact N-terminus but different C-terminal T domains)

Lee, J.Y.; Lee, W.J.; Hur, S.E.; Lee, C.M.; Sung, Y.A.; Chung, H.W. 111/121 diplotype of Calpain-10 is associated with the risk of polycystic ovary syndrome in Korean women (2008), Fertil. Steril., 92, 830-833.
Organisms: Homo sapiens
Application: medicine (111/121 diplotype of calpain-10 is associated with the risk of polycystic ovary syndrome in Korean women)

Rasbach, K.A.; Arrington, D.D.; Odejinmi, S.; Giguere, C.; Beeson, C.C.; Schnellmann, R.G. Identification and optimization of a novel inhibitor of mitochondrial calpain 10 (2009), J. Med. Chem., 52, 181-188.
Organisms: Rattus norvegicus
Substrates and products: succinyl-Leu-Leu-Val-Tyr-7-amido-4-methylcoumarin + H2O -> ?
Inhibitors (-): CYGAK (inhibitory activity of CYGAK to calpain 10 is independent of Ca2+); CYGAK disulfide (valuable tool to prevent Ca2+ induced mitochondrial dysfunction and explore the function of calpain 10); CYGRK; CYGRKK
IC50: 0.1 mM for CYGAK; 0.24 mM for CYGRK; 0.29 mM for CYGRKK
Localisation: mitochondrion (matrix)

Diaz-Villasenor, A.; Burns, A.L.; Salazar, A.M.; Sordo, M.; Hiriart, M.; Cebrian, M.E.; Ostrosky-Wegman, P. Arsenite reduces insulin secretion in rat pancreatic beta-cells by decreasing the calcium-dependent calpain-10 proteolysis of SNAP-25 (2008), Toxicol. Appl. Pharmacol., 231, 291-299.
Organisms: Rattus norvegicus
Natural substrates and products: SNAP-25 + H2O -> ? (i.e. synaptosome-associated protein of 25000 Da. One of the mechanisms by which arsenite impairs insulin secretion is by decreasing the oscillations of free Ca2+, thus reducing calcium-dependent calpain-10 partial proteolysis of SNAP-25)
Substrates and products: SNAP-25 + H2O -> ? (i.e. synaptosome-associated protein of 25000 Da)
Subunits: x * 50000, diverse isoforms of calpain-10 are produced by alternative splicing. The isoform that shows the highest levels of expression is the one of approximately 50000 Da
Molecular weight: 50000 Da (x * 50000, diverse isoforms of calpain-10 are produced by alternative splicing. The isoform that shows the highest levels of expression is the one of approximately 50000 Da)

Ezzidi, I.; Turki, A.; Messaoudi, S.; Chaieb, M.; Kacem, M.; Al-Khateeb, G.M.; Mahjoub, T.; Almawi, W.Y.; Mtiraoui, N. Common polymorphisms of calpain-10 and the risk of Type 2 Diabetes in a Tunisian Arab population: a case-control study (2010), BMC Med. genet., 11, 75.
Organisms: Homo sapiens
Variants: CAPN10 UCSNP-19 variant, and the 111 haplotype (UCSNP-43/UCSNP-19/UCSNP-63) contribute to the risk of type 2 diabetes in Tunisian subjects. No significant associations between CAPN10 diplotypes and type 2 diabetes are demonstrated for Tunisians
Names used: calpain-10

Zhou, X.; Wang, Y.; Zhang, Y.; Gao, P.; Zhu, D. Association of CAPN10 gene with insulin sensitivity, glucose tolerance and renal function in essential hypertensive patients (2010), Clin. Chim. Acta, 411, 1126-1131.
Organisms: Homo sapiens
Application: medicine (the CAPN10 gene may play an important role in the pathogenesis of impaired fasting glucose/impaired glucose tolerance in essential hypertension patients)
Names used: calpain-10; CAPN10

Adak, S.; Sengupta, S.; Chowdhury, S.; Bhattacharyya, M. Co-existence of risk and protective haplotypes of Calpain 10 gene to type 2 diabetes in the eastern Indian population (2010), Diab. Vasc. Dis. Res., 7, 63-68.
Organisms: Homo sapiens
Variants: a 111/112-haplotype combination created by the Calpain-10 single nucleotide polymorphisms 43, 19, and 63 is associated with risk of type 2 diabetes mellitus in the east Indian population
Names used: calpain-10; CAPN10

Ezzidi, I.; Mtiraoui, N.; Nemr, R.; Kacem, M.; Al-Khateeb, G.M.; Mahjoub, T.; Almawi, W.Y. Variants within the calpain-10 gene and relationships with type 2 diabetes (T2DM) and T2DM-related traits among Tunisian Arabs (2010), Diabetes Metab., 36, 357-362.
Organisms: Homo sapiens
Variants: CAPN10 UCSNP-19 single nucleotide polymorphisms and haplotype 111 contribute to the risk of type 2 diabetes in Tunisian subjects. There is no significant association between CAPN10 diplotypes and type 2 diabetes
Names used: CAPN10

Moreno-Luna, R.; Abrante, A.; Esteban, F.; Gonzalez-Moles, M.A.; Delgado-Rodriguez, M.; Saez, M.E.; Gonzalez-Perez, A.; Ramirez-Lorca, R.; Real, L.M.; Ruiz, A. Calpain 10 gene and laryngeal cancer: A survival analysis (2011), Head Neck, 33, 72-76.
Organisms: Homo sapiens
Variants: CAPN10 UCSNP-63 genotype 12 is related with a worse prognosis in laryngeal cancer
Names used: CAPN10

Alsaraj, F.; OGorman, D.; McAteer, S.; McDermott, J.; Hawi, Z.; Sreenan, S. Haplotype association of calpain 10 gene variants with type 2 diabetes mellitus in an Irish sample (2010), Ir. J. Med. Sci., 179, 269-272.
Organisms: Homo sapiens
Application: medicine (CAPN10 gene variants rs3792267, rs3749166 and rs5030952 may affect type 2 diabetes mellitus susceptibility in the Irish population)
Names used: CAPN10

Unsal, T.; Konac, E.; Yesilkaya, E.; Yilmaz, A.; Bideci, A.; Ilke Onen, H.; Cinaz, P.; Menevse, A. Genetic polymorphisms of FSHR, CYP17, CYP1A1, CAPN10, INSR, SERPINE1 genes in adolescent girls with polycystic ovary syndrome (2009), J. Assist. Reprod. Genet., 26, 205-216.
Organisms: Homo sapiens
Application: medicine (there is no association between single nucleotide polymorphisms of the CAPN10 gene and susceptibility to polycystic ovary syndrome or related traits in Turkish adolescent girls)
Names used: CAPN10

Fong, P.Y.; Fesinmeyer, M.D.; White, E.; Farin, F.M.; Srinouanprachanh, S.; Afsharinejad, Z.; Mandelson, M.T.; Brentnall, T.A.; Barnett, M.J.; Goodman, G.E.; Austin, M.A. Association of diabetes susceptibility gene calpain-10 with pancreatic cancer among smokers (2010), J. Gastrointest. Cancer, 41, 203-208.
Organisms: Homo sapiens
Application: medicine (genetic variation in calpain 10 (the minor allele of single nucleotide polymorphism-43 (rs3792267) in intron 3) is associated with increased risk of pancreatic cance among smokers)
Names used: calpain-10; CAPN10

Cheverud, J.M.; Fawcett, G.L.; Jarvis, J.P.; Norgard, E.A.; Pavlicev, M.; Pletscher, L.S.; Polonsky, K.S.; Ye, H.; Bell, G.I.; Semenkovich, C.F. Calpain-10 is a component of the obesity-related quantitative trait locus Adip1 (2010), J. Lipid Res., 51, 907-913.
Organisms: Mus musculus
Protein: strains SM/J and LG/J
Function: malfunction (CAPN10 deficiency results in heavier weights and higher serum levels in LG/J crosses but not in SM/J crosses, CAPN10 deficiency results in lower glucose levels in crosses with SM/J but not in LG/J crosses); malfunction (single or multiple molecular differences in or near the Capn10 locus are responsible for obesity- and diabetes-related differences between LG/J and SM/J inbred mouse strains); physiological function (Capn10 plays an important role in regulating obesity and diabetes in mice)
Names used: calpain-10; CAPN10

Bodhini, D.; Radha, V.; Ghosh, S.; Sanapala, K.R.; Majumder, P.P.; Rao, M.R.; Mohan, V. Association of calpain 10 gene polymorphisms with type 2 diabetes mellitus in Southern Indians (2011), Metab. Clin. Exp., 60, 681-688.
Organisms: Homo sapiens
Application: medicine (the 2111 haplotype of calpain-10 with gene polymorphisms SNP-44 (rs2975760), -43 (rs3792267), -19 (rs3842570), and -63 (rs5030952) is associated with type 2 diabetes mellitus in an Asian Indian population in Southern India)
Names used: calpain-10

Kurzawski, M.; Dziewanowski, K.; Kedzierska, K.; Gornik, W.; Banas, A.; Drozdzik, M. Association of calpain-10 gene polymorphism and posttransplant diabetes mellitus in kidney transplant patients medicated with tacrolimus (2010), Pharmacogenomics J., 10, 120-125.
Organisms: Homo sapiens
Application: medicine (the calpain-10 single nucleotide polymorphism-63 (rs5030952C>T) and 1-1-2-haplotype (derived from SNP-43, SNP-19 and SNP-63) are associated with posttransplant diabetes mellitus)
Names used: calpain-10

Ling, C.; Groop, L.; Guerra, S.D.; Lupi, R. Calpain-10 expression is elevated in pancreatic islets from patients with type 2 diabetes (2009), PLoS ONE, 4, e6558.
Organisms: Homo sapiens
Function: physiological function (the calpain-10 expression correlates positively with arginine-stimulated insulin release in islets from non-diabetic donors)
Expression: up-regulated (calpain-10 expression is elevated by 64% in pancreatic islets from patients with type 2 diabetes compared with non-diabetic donors)
Source tissue: pancreatic islet
Names used: calpain-10

Perez-Martinez, P.; Delgado-Lista, J.; Garcia-Rios, A.; Ferguson, J.F.; Gulseth, H.L.; Williams, C.M.; Karlstroem, B.; Kiec-Wilk, B.; Blaak, E.E.; Helal, O.; Malczewska-Malec, M.; Defoort, C.; Riserus, U.; Saris, W.H.; Lovegrove, J.A.; Drevon, C.A.; Roche, H.M.; Lopez-Miranda, J. Calpain-10 interacts with plasma saturated fatty acid concentrations to influence insulin resistance in individuals with the metabolic syndrome (2011), Am. J. Clin. Nutr., 93, 1136-1141.
Organisms: Homo sapiens
Substrates and products: succinyl-Leu-Leu-Val-Tyr-7-amido-4-methylcoumarin + H2O -> succinyl-Leu-Leu-Val-Tyr + 7-amino-4-methylcoumarin
Metals and ions: Ca2+ (dependent on)
Localisation: intracellular
Variants: the rs2953171 polymorphism at the CAPN10 gene locus influences insulin sensitivity by interacting with the plasma fatty acid composition in subjects with metabolic syndrome
Names used: calpain-10; CAPN10

Covington, M.D.; Schnellmann, R.G. Chronic high glucose downregulates mitochondrial calpain 10 and contributes to renal cell death and diabetes-induced renal injury (2012), Kidney Int., 81, 391-400.
Organisms: Mus musculus, Rattus norvegicus
Natural substrates and products: ATP synthase beta + H2O -> ? [Mus musculus, Rattus norvegicus]; NDUFB8 + H2O -> ? [Mus musculus, Rattus norvegicus]
Substrates and products: succinyl-Leu-Leu-Val-Tyr-7-amido-4-methylcoumarin + H2O -> succinyl-Leu-Leu-Val-Tyr + 7-amino-4-methylcoumarin [Mus musculus, Rattus norvegicus]
Inhibitors (-): calpeptin [Mus musculus, Rattus norvegicus]
Function: malfunction (knockdown of calpain 10 results in decreased renal function as evidenced by increased serum creatinine, and increased caspase 3 cleavage) [Rattus norvegicus]
Expression: down-regulated (chronic high glucose down-regulates mitochondrial calpain 10. High glucose (17 mM) decreases mitochondrial calpain 10 mRNA and protein at 96 h compared with cells incubated with 0 or 5 mM glucose or 17 mM D-mannitol. Renal calpain 10 protein and mRNA are specifically decreased in streptozotocin-induced diabetic rats with kidney dysfunction) [Rattus norvegicus]; down-regulated (renal calpain 10 protein and mRNA are specifically decreased in ob/ob diabetic mice) [Mus musculus]; mitochondrial calpain activity does not change with 5mM glucose or 17 mM D-mannitol [Rattus norvegicus]
Localisation: cytoplasm [Mus musculus, Rattus norvegicus]; mitochondrion [Mus musculus, Rattus norvegicus]
Source tissue: kidney [Mus musculus, Rattus norvegicus]; renal proximal tubule [Rattus norvegicus]
Subunits: x * 75000, SDS-PAGE [Mus musculus, Rattus norvegicus]
Molecular weight: 75000 Da (x * 75000, SDS-PAGE) [Mus musculus, Rattus norvegicus]

Panico, P.; Salazar, A.M.; Burns, A.L.; Ostrosky-Wegman, P. Role of calpain-10 in the development of diabetes mellitus and its complications (2014), Arch. Med. Res., 45, 103-115.
Organisms: Homo sapiens
Protein: CAPN10 (Q9HC96) (gene CAPN10)
Natural substrates and products: SNAP-25 + H2O -> ? (the 54 kDa isoform of calpain-10 proteolyzes SNAP-25, a member of SNARE family of proteins involved in vesicle fusion)
Metals and ions: Ca2+ (dependent on, enzyme activity on SNAP-25 protein in response to calcium influx, resulting in the release of insulin)
Function: malfunction (enzyme knockdown in human primary muscle cells results in decreased insulin-stimulated glucose uptake and GLUT4 translocation to the plasma membrane through actin filament reorganization, with no changes in expression and activation of molecules involved in the insulin transduction pathway such as IRb, IRS1, IRS2 and Akt, or in glycogen synthesis. Calpain-10 is overexpressed and activated through the inhibition of ryanodine receptor 2 under hypoglycemic and high fatty acid conditions, causing caspase-3-independent beta-cell death); metabolism (associations of the CAPN10 gene with metabolic phenotypes, overview. Key participation of the enzyme in glucose metabolism, role of calpain-10 in the development of type 2 diabetes mellitus and diabetes-related diseases, detailed overview. Calpains might function as sensors of glucose-induced calcium currents, which culminate with insulin secretion); enzyme polymorphisms are associated with the risk of developing type 2 diabetes mellitus in Mexican-American populations with a high populationattributable risk; physiological function (calpain-10 is required to maintain proper mitochondrial function by proteolysis of complex I subunits and the beta subunit of ATP synthase. Calpain-10 is involved in insulin-dependent GLUT4 externalization in adipocytes and muscle cells. Calpain-10 participates in insulin-stimulated glucose uptake. Calpain-10 is implicated in the development of type 2 diabetes, and polymorphisms in the CAPN10 gene are associated with an increased risk of developing this disease)
Expression: up-regulated (calpain-10 is overexpressed and activated through the inhibition of ryanodine receptor 2 under hypoglycemic and high fatty acid conditions, causing caspase-3-independent beta-cell death)
Source tissue: adipocyte; skeletal muscle
Variants: CAPN10 polymorphisms occur in the development of type 2 diabetes mellitus, ariation in the CAPN10 gene (SNP-43 G/G, InDel-19 3/2 and SNP-63 C/T) known as haplotype 121/112
Subunits: x * 54000, SDS-PAGE
Molecular weight: 54000 Da (x * 54000, SDS-PAGE)
Cloning: genotyping and association with type 2 diabetes mellitus , detailed overview
Names used: calpain-10; CAPN10

da Silva, R.C.; de Alencar, N.A.; Alves, C.N.; Lameira, J. Analysis of the structure of calpain-10 and its interaction with the protease inhibitor SNJ-1715 (2013), Comput. Biol. Med., 43, 1334-1340.
Organisms: Homo sapiens
Protein: CAPN10 (Q9HC96) (gene CAPN10)
Metals and ions: Ca2+ (depedent on, activates)
Inhibitors (-): N-[(2R)-4-hydroxy-1-oxobutan-2-yl]-N2-(phenylcarbamothioyl)-L-leucinamide (binding structure, the inhibitor shows interactions with the Cys115, Gly207, Gly20,8 and Gly271 residues, overview. Reversible intramolecular conversion of the cyclic hemiacetal form of SNJ-1715 to the free aldehyde form); N-[(3R)-2-hydroxytetrahydrofuran-3-yl]-N2-(phenylcarbamothioyl)-L-leucinamide (binding structure, the inhibitor shows interactions with the Cys115, Gly207, Gly20,8 and Gly271 residues, overview. Reversible intramolecular conversion of the cyclic hemiacetal form of SNJ-1715 to the free aldehyde form)
Function: malfunction (hyperactivation of the enzyme initiates a series of destructive cycles that can cause irreversible damage to cells); metabolism (the enzyme is involved in diseases such as cancer, heart attack, and stroke, a role for the CAPN10 gene indiabetes mellitus type II); three-dimensional enzyme homology modelling, structure comparisons, QM/MM molecular dynamics simulations, overview
Application: drug development (the development of inhibitors against calpain-10 may be useful as therapeutic agents for a number of calpainopathies)
Names used: calpain-10; CAPN10

Seremwe, M.; Schnellmann, R.G.; Bollag, W.B. Calpain-10 activity underlies angiotensin II-induced aldosterone production in an adrenal glomerulosa cell model (2015), Endocrinology, 156, 2138-2149.
Organisms: Homo sapiens
Protein: CAPN10 (Q9HC96)
Metals and ions: Ca2+ (dependent on)
Activators (+): angiotensin II (activates the enzyme in vivo, reduced by pan-calpain inhibitors)
Inhibitors (-): pan-calpain inhibitors reduce AngII-induced aldosterone production in 2 adrenal glomerulosa cell models, primary bovine zona glomerulosa and human adrenocortical carcinoma cells
Function: malfunction (siRNA-mediated knockdown of calpain-10 inhibits aldosterone production and CYP11B2 expression, whereas adenovirus-mediated overexpression of calpain-10 results in increased AngII-induced aldosterone production); physiological function (calpain-10 activity underlies angiotensin II-induced aldosterone production in an adrenal glomerulosa cell model)
Source tissue: adrenal glomerulosa cell
Variants: siRNA-mediated knockdown of calpain-10
Application: medicine (the enzyme is a potential target for the development of drug therapies for the treatment of hypertension)
Names used: calpain-10

Hatta, T.; Iemura, S.I.; Ohishi, T.; Nakayama, H.; Seimiya, H.; Yasuda, T.; Iizuka, K.; Fukuda, M.; Takeda, J.; Natsume, T.; Horikawa, Y. Calpain-10 regulates actin dynamics by proteolysis of microtubule-associated protein 1B (2018), Sci. Rep., 8, 16756 .
Organisms: Mus musculus
Protein: Capn10 (Q9ESK3)
Function: physiological function (Calpain-10 processes microtubule associated protein 1 (MAP1) family proteins into heavy and light chains and regulates their binding activities to microtubules and actin filaments. In Capn10-/- mouse embryonic fibroblasts, MAP1B is localized at actin filaments rather than at microtubules. Calpain-10 regulates actin dynamics via MAP1B cleavage. In pancreatic islets from Calpain-10 knockout mice, insulin secretion is significantly increased both at the high and low glucose levels)
Localisation: microtubule (Calpain-10 processes microtubule associated protein 1 (MAP1) family proteins into heavy and light chains and regulates their binding activities to microtubules and actin filaments)
Source tissue: fibroblast (in Capn10-/- mouse embryonic fibroblasts, MAP1B is localized at actin filaments rather than at microtubules); pancreas (in pancreatic islets from Calpain-10 knockout mice, insulin secretion is significantly increased both at the high and low glucose levels)
Names used: CAPN10